A compound

Properties:
  Formula: C15H12I3NO4
  Exact mass: 650.7900
  Mol weight: 650.97

Reactions:
  Thyroxine + Reduced acceptor <=> this compound + Iodide + Acceptor + H+ (R03734, EC 1.21.99.4)
  this compound + 2-Oxoglutarate <=> 3,5,3'-Triiodothyropyruvate + L-Glutamate (R03952, EC 2.6.1.26)
  3-Iodo-L-tyrosine + 3,5-Diiodo-L-tyrosine + Hydrogen peroxide <=> this compound + Dehydroalanine + 2 H2O (R03953, EC 1.11.1.8)
  Thyroglobulin triiodothyronine <=> this compound (R08524)

Pathways:
  Tyrosine metabolism (map00350)
  Metabolic pathways (map01100)
  Neuroactive ligand-receptor interaction (map04080)
  Hormone signaling (map04081)
  Thermogenesis (map04714)
  Thyroid hormone synthesis (map04918)
  Thyroid hormone signaling pathway (map04919)
  Bile secretion (map04976)
  Autoimmune thyroid disease (map05320)

Modules:
  Thyroid hormone biosynthesis, tyrosine => triiodothyronine/thyroxine (M00043)

Networks:
  TRH-TSH-TH signaling (nt06322)

Classification:
  Compounds with biological roles > Peptides > Amino acids > Other amino acids
  Compounds with biological roles > Hormones and transmitters > Other hormones > Thyroid hormones

The compound described above: Triiodothyronine
KEGG compound C02465
Also called: 3,3',5-Triiodo-L-thyronine; L-3,5,3'-Triiodothyronine; 3,5,3'-Triiodothyronine; Liothyronine; 3,5,3'-Triiodo-L-thyronine; T3

Comment:
  Same as: D08128

Cross-references:
  CAS: 6893-02-3
  PubChem: 5481
  ChEBI: 18258
  PDB-CCD: T3[PDBj]
  J-GLOBAL: J85.948F
